Pathway figure: Osmotin treatment positively modulates AD through the AdipoR1/AMPK/SIRT1 pathway
Paper: Adiponectin: The Potential Regulator and Therapeutic Target of Obesity and Alzheimer’s Disease. Jong Youl Kim, et al. Int J Mol Sci. 2020 Sep;21(17):6419. PMC7504582, F3

Caption: Osmotin treatment positively modulates AD through the AdipoR1/AMPK/SIRT1 pathway. (a) Obesity reduces adiponectin and AdipoR1 expressions, which negatively modulate the AMPK/SIRT1 pathway and increase the AD biomarkers. (b) Osmotin treatment increases adiponectin and AdipoR1 expressions and reduces AD biomarkers through the AMPK/SIRT1 pathway.
